Curated chemical-gene interactions, Comparative Toxicogenomics Database
Organism: Cricetulus griseus

Effects on cell and tissue processes:
- the compound results in decreased cell population proliferation, in CHO Cells (PMID 24994688)

Compound: diethyl phthalate (MeSH C007379)
